Biosynthesis of staurosporine in Streptomyces sp. TP-A0274

Organism: Streptomyces sp. TP-A0274 (NCBI taxon 171258)
Biosynthetic class: other ('Alkaloid')
Locus: AB088119.1
Annotation: completeness unknown, quality questionable.

Compounds
staurosporine: C28H26N4O3, 466.2005 Da; SMILES CNC1CC2OC(C)(C1OC)N1C3=CC=CC=C3C3=C4CNC(=O)C4=C4C5=C(C=CC=C5)N2C4=C13; bioactivity: antifungal, cytotoxic; database ids npatlas:NPA014588, pubchem:44259

Genes, in cluster order
staR (BAC55205.1; 943 aa, + strand): transcriptional activator. predicted role: regulatory
staB (BAC55206.1; 334 aa, - strand): dTDP-glucose 4,6-dehydratase. predicted role: biosynthetic, additional; domain order NAD_binding_4
staA (BAC55207.1; 350 aa, - strand): glucose-1-phosphate thymidyltransferase. predicted role: biosynthetic, additional; domains NTP_transf_3
staN (BAC55208.1; 394 aa, - strand): cytochrome P450 StaN. predicted role: biosynthetic, additional; domains p450
staG (BAC55209.1; 446 aa, - strand): N-glycosyltransferase. predicted role: biosynthetic, additional; domains MGT
staO (BAC55210.1; 504 aa, + strand): L-amino acid oxidase. predicted role: biosynthetic, additional; domains DAO
staD (BAC55211.1; 1096 aa, + strand): chromopyrrolic acid synthase StaD. predicted role: biosynthetic; domains indsynth
staP (BAC55212.1; 417 aa, + strand): cytochrome P450. predicted role: biosynthetic, additional; domains p450
staMA (BAC55213.1; 276 aa, + strand): methyltransferase. predicted role: biosynthetic, additional; domain order oMT
staJ (BAC55214.1; 472 aa, + strand): 2,3-dehydratase
staK (BAC55215.1; 328 aa, + strand): 4-ketoreductase. predicted role: biosynthetic, additional; domains RmlD_sub_bind
staI (BAC55216.1; 369 aa, + strand): aminotransferase. predicted role: biosynthetic, additional; domain order Aminotran_5
staE (BAC55217.1; 206 aa, + strand): 3,5-epimerase. predicted role: biosynthetic, additional; domains dTDP_sugar_isom
staMB (BAC55218.1; 280 aa, + strand): methyltransferase. predicted role: biosynthetic, additional; domain order oMT
staC (BAF47693.1; 545 aa, + strand): monooxygenase. predicted role: biosynthetic, additional

References: PMID 12617516, PMID 12619684, PMID 16195595